Enzyme: altemicidin L-isoleucyltransferase
EC 2.3.2.39
Also called: sbzA (gene name)

Reactions in KEGG
- L-Isoleucyl-tRNA(Ile) + Altemicidin <=> tRNA(Ile) + (Sulfonamide-N)(L-isoleucyl)altemicidin (R13434)

Orthologs
- altemicidin L-isoleucyltransferase (sbzA, K27979)
